A KEGG ortholog group

Diseases
Hypomyelinating leukodystrophy (H00679)

Functional classification
KEGG Orthology (KO) > Brite Hierarchies > Protein families: genetic information processing > Ubiquitin system
Enzymes > 2. Transferases > 2.3  Acyltransferases > 2.3.2  Aminoacyltransferases > 2.3.2.27  RING-type E3 ubiquitin transferase
Ubiquitin system > Ubiquitin ligases (E3) > Single Ring-finger type E3 > Other single Ring-finger type E3

Name of this ortholog: E3 ubiquitin-protein ligase RNF220
KEGG ortholog K25174
Symbol: RNF220
EC: 2.3.2.27

Genes in model organisms
Homo sapiens (human): RNF220
Mus musculus (house mouse): Rnf220
Drosophila melanogaster (fruit fly): RNF220
Rattus norvegicus (rat): Rnf220
Danio rerio (zebrafish): rnf220b, rnf220a

References
Ma P et al. The ubiquitin ligase RNF220 enhances canonical Wnt signaling through USP7-mediated deubiquitination of beta-catenin. Mol Cell Biol 34:4355-66 (2014) PMID:25266658
